Pathway figure: Wnt/Beta-catenin signaling pathway
Paper: The Influence of Molecular Factors on the Effectiveness of New Therapies in Endometrial Cancer—Latest Evidence and Clinical Trials. Wiktoria Mytych, et al. Cancers (Basel). 2026 Feb;18(3). PMC12897365, F3
Candidate Homo sapiens genes, from OCR of the figure and alias matching: HNF4A, RPSA, LRP1, PTPRA, MVP, WNT1, WNT2, WNT2B, WNT3, WNT3A, WNT4, WNT6, WNT7A, WNT7B, WNT8A, WNT8B, WNT9A, WNT9B, WNT10A, WNT10B, WNT11, WNT16, WNT5A, WNT5B, FZD1, FZD10, FZD2, FZD3, FZD4, FZD5, FZD6, FZD7, FZD8, FZD9, GSK3A, GSK3B, CSNK1A1, AXIN1, AXIN2, APC, PROC

Caption: Schematic diagram of the Wnt/β-catenin signaling pathway. Binding of the Wnt ligand to Frizzled receptors and the LRP cofactor leads to activation of the Dishevelled protein, inhibition of the destructive complex (GSK-3β, CK1α, Axin, APC), stabilization of β-catenin, its translocation to the nucleus, and activation of target gene transcription (including through a complex with TCF/LEF). The curved arrow from Dishevelled pointing toward the destruction complex (Axin/APC/GSK-3β/CK1α) indicates inhibition of the complex. The arrow from cytoplasmic β-catenin to the nucleus (green arrow to gene transcription) represents activation. The direct arrow from β-catenin to TCF/LEF (in the nucleus) shows binding and co-activation of transcription. Created with BioRender.com
